# (S)-malate:CoA ligase (ADP-forming)
KEGG reaction R01256

## Equation
ATP + (S)-Malate + CoA <=> ADP + Orthophosphate + L-Malyl-CoA

## Compounds
ATP (C00002, C10H16N5O13P3)
ADP (C00008, C10H15N5O10P2)
Orthophosphate (C00009, H3PO4)
CoA (C00010, C21H36N7O16P3S)
(S)-Malate (C00149, C4H6O5)
L-Malyl-CoA (C04348, C25H40N7O20P3S)

## Substrate-product pairs
ATP / ADP (RC00002)
CoA / L-Malyl-CoA (RC00004)
(S)-Malate / L-Malyl-CoA (RC00014)

## Pathways
Glyoxylate and dicarboxylate metabolism (map00630)
Methane metabolism (map00680)
Metabolic pathways (map01100)
Microbial metabolism in diverse environments (map01120)
Carbon metabolism (map01200)

## Modules
Formaldehyde assimilation, serine pathway (M00346)

## Enzymes
malate---CoA ligase (EC 6.2.1.9)

## Orthologs
malate-CoA ligase subunit alpha (mtkB, K08692)
malate-CoA ligase subunit beta (mtkA, K14067)

## Comment
reversible

## Cross-references
RHEA: 26196
